Type: synthetic organic, approved drug

Targets:
1. α1A-adrenoceptor [ADRA1A] (agonist, full agonist; pKi 6.5; human; PMID 34355529)
2. α1A-adrenoceptor [ADRA1A] (agonist, full agonist; pEC50 8.9; human; PMID 34355529)
3. α2A-adrenoceptor [ADRA2A] (agonist, partial agonist; pKi 7.0; human; PMID 36101495)
4. α2A-adrenoceptor [ADRA2A] (agonist, partial agonist; pIC50 7.8; human; PMID 36101495)
5. α2C-adrenoceptor [ADRA2C] (agonist; pKi 6.4; human; PMID 36101495)
6. α2C-adrenoceptor [ADRA2C] (agonist; pIC50 7.1; human; PMID 36101495)
7. TAAR4P [Taar4] (agonist; mouse; PMID 20559446)
8. TAAR4P [Taar4] (agonist, partial agonist; rat; PMID 20559446)

Ligand: naphazoline